Pathway figure: Agents and phytochemicals targeting the NFKB pathway for cancer treatment
Paper: Pathogenic role and therapeutic targets of nuclear factor-κB signaling pathway in cancer (Review). Xing Li, et al. Oncol Lett. 2025 Dec;30(6). PMC12521888, F4

Caption: Agents and phytochemicals targeting the NF-κB pathway for cancer treatment. NF-κB, nuclear factor-κB; IκB, inhibitor of nuclear factor-κB kinase subunit β; TSHG, 2,3,5,4′-tetrahydroxystilbene-2-O-β-D-glucoside; VEGF, vascular endothelial growth factor
